# PSEN1
Organism: Homo sapiens

Complexes listed under this subunit:
PSEN1, NFX1 [KEGG-MEDICUS]
APH1A-PSEN1-NCSTN complex: PSEN1, NCSTN, APH1A [CORUM, Compleat; PMID 12297508]
CD147-gamma-secretase complex: BSG, PSEN1, NCSTN, APH1A, PSENEN [CORUM, Compleat; PMID 15890777]
Gamma-secretase-Delta1 complex: DLL1, PSEN1, NCSTN, APH1A, PSENEN [CORUM, Compleat; PMID 12794186]
Gamma-secretase complex (APH1B, PSEN1, PSENEN, NCSTN): PSEN1 x2, APH1B, NCSTN, PSENEN [CORUM, Compleat, ComplexPortal, KEGG-MEDICUS, PDB; PMID 10206645, 26280335, 15274632, 14755292, 15286082; PDB:8oqy, PDB:8oqz]
gamma-secretase: PSEN1 x2, NCSTN, APH1A, PSENEN [CORUM, Compleat, ComplexPortal, KEGG-MEDICUS, PDB, SIGNOR; PMID 10206645, 16636269, 26280335, 15274632, 14755292, 12740439, 15286082; PDB:7d8x, PDB:6lqg, PDB:8im7, PDB:8kcu, PDB:5fn4, PDB:7y5t, PDB:8kcp, PDB:EMD-3061]